LncRNAs and IgA nephropathy: underlying molecular pathways and clinical applications
LncRNAs and IgA nephropathy: underlying molecular pathways and clinical applications. Mina Alimohammadi, et al. Clin Exp Med. 2025 May 6;25(1). PMC12055897, F3

The role of lncRNAs in sequestering shared miRNAs (A) and inhibiting the PTEN signaling pathway (B)
